Organism: Saccharomyces cerevisiae S288C
Source: Gene Ontology annotations (SGD)

Targets (1):
- CAT5 (P41735), putative monooxygenase CAT5: target of protein serine/threonine phosphatase activity, direct assay, during or as part of positive regulation of ubiquinone biosynthetic process, PMID 30267671

Protein: PTC7
Regulator gene: S000001118, type 2C protein phosphatase PTC7
